RHEA:72487: phosphoenolpyruvate(in) + citrate(out) = phosphoenolpyruvate(out) + citrate(in)

Left side:
- phosphoenolpyruvate [phosphonatoenolpyruvate] (inside): CHEBI:58702; formula C3H2O6P, charge -3; SMILES C=C(OP(=O)([O-])[O-])C(=O)[O-]
- citrate [citrate(3−)] (outside): CHEBI:16947; formula C6H5O7, charge -3; SMILES O=C([O-])CC(O)(CC(=O)[O-])C(=O)[O-]
Right side:
- phosphoenolpyruvate [phosphonatoenolpyruvate] (outside): CHEBI:58702; formula C3H2O6P, charge -3; SMILES C=C(OP(=O)([O-])[O-])C(=O)[O-]
- citrate [citrate(3−)] (inside): CHEBI:16947; formula C6H5O7, charge -3; SMILES O=C([O-])CC(O)(CC(=O)[O-])C(=O)[O-]
Reaction SMILES (left to right): C=C(OP(=O)([O-])[O-])C(=O)[O-].O=C([O-])CC(O)(CC(=O)[O-])C(=O)[O-]>>C=C(OP(=O)([O-])[O-])C(=O)[O-].O=C([O-])CC(O)(CC(=O)[O-])C(=O)[O-]
Status: approved, transport across a membrane, chemically balanced.

Enzymes curated in Swiss-Prot (6 proteins, 5 organisms):
- Bos taurus (Bovine): SLC25A1, Tricarboxylate transport protein, mitochondrial (P79110; experimental; PMID:2549027)
- Homo sapiens (Human): SLC25A1, Tricarboxylate transport protein, mitochondrial (P53007; experimental; PMID:29031613)
- Rattus norvegicus (Rat): Slc25a1, Tricarboxylate transport protein, mitochondrial (P32089; experimental; PMID:2804096)
- Danio rerio (Zebrafish) (Brachydanio rerio): slc25a1b, Tricarboxylate transport protein B, mitochondrial (F1R4U0; by similarity); slc25a1a, Tricarboxylate transport protein A, mitochondrial (Q6PGY3; by similarity)
- Mus musculus (Mouse): Slc25a1, Tricarboxylate transport protein, mitochondrial (Q8JZU2; by similarity)

Literature: PMID:2804096, PMID:29031613
